roxS regulon
Bacillus subtilis 168, SubtiWiki

trans-acting regulatory RNA

Regulator gene: miscRNA
Locus: BSU_misc_RNA_67

Repressed targets (2):
- ytdI (BSU_29540), inorganic polyphosphate/ATP-NAD kinase: translation inhibition
- sucC (BSU_16090), succinyl-CoA synthetase (beta subunit): translation inhibition

Targets with no stated sign (2):
- lcfB (BSU_10270), long-chain fatty-acid-CoA ligase: sRNA
- ycsA (BSU_04000), tartrate dehydrogenase: sRNA
